# LS-tetrasaccharide c
KEGG glycan G01921
Also called: (Gal)2 (Glc)1 (GlcNAc)1 (Neu5Ac)1

Properties
  Mass: 998.9
  Composition: (Gal)2 (Glc)1 (GlcNAc)1 (Neu5Ac)1
